CB 3717
organism not stated, Comparative Toxicogenomics Database, MeSH C031662

CB 3717 results in decreased activity of protein:
- TYMS (PMID 3431591)
